# Bufuralol
KEGG compound C13769

Properties:
Formula: C16H23NO2
Exact mass: 261.1729
Mol weight: 261.36

Cross-references:
CAS: 54340-62-4
PubChem: 7846930
ChEBI: 34593
NIKKAJI: J12.455I
